Organism: Saccharomyces cerevisiae S288C
Assembly: Heterooctamer

Components:
1. BET3 (Trafficking protein particle complex subunit BET3, UniProt P36149), 2 copies
2. TRS20 (Trafficking protein particle complex subunit 20, UniProt P38334), 1 copy
3. TRS85 (Trafficking protein particle complex III-specific subunit 85, UniProt P46944), 1 copy
4. TRS31 (Trafficking protein particle complex subunit 31, UniProt Q03337), 1 copy
5. BET5 (Trafficking protein particle complex subunit BET5, UniProt Q03630), 1 copy
6. TRS23 (Trafficking protein particle complex subunit 23, UniProt Q03784), 1 copy
7. TRS33 (Trafficking protein particle complex subunit 33, UniProt Q99394), 1 copy

EMDB maps: 5741
Evidence: physical interaction evidence used in manual assertion (ECO:0000353); intact:EBI-15847185

Complex: TRAPPIII protein complex
Complex Portal accession: CPX-1383
Also called: Transport protein particle III complex

Tethering complexes which provide the initial recognition event that links a particular vesicle with its target membrane. It is an Autophagy-specific guanine nucleotide exchange factor for the Rab GTPase YPT1 (P01123) that is recruited to the phagophore assembly site (PAS) when macroautophagy is induced by the ATG1 kinase complex (CPX-1676). The TRAPPIII-specific subunit, TRS85, targets this complex to the PAS. BET3, BET5, TRS23, and TRS31 create a catalytic site for promoting GDP/GTP exchange in YPT1.

Properties: TRAPPIII is 23 nm long with TRS85 capping one end of the complex.

Gene Ontology: TRAPPIII protein complex (GO:1990072); pre-autophagosomal structure (GO:0000407); macroautophagy (GO:0016236); guanyl-nucleotide exchange factor activity (GO:0005085)